Curated chemical-gene interactions, Comparative Toxicogenomics Database
Organism: Mus musculus

Interactions in context:
- the compound inhibits the reaction [ABCB11 protein affects the export of calcein AM] (PMID 10617675)

Compound: ditekiren (MeSH C050898)
